Gamma-glutamylputrescine synthetase (puuA, b1297, UniProt P78061); also called Gamma-Glu-Put synthetase, Glutamate--putrescine ligase

Organism: Escherichia coli K-12 MG1655
EC: 6.3.1.11
General function: Involved in glutamate-ammonia ligase activity
Specific function: Involved in the breakdown of putrescine via the biosynthesis of gamma-L-glutamylputrescine

Reactions
Putrescine + Adenosine triphosphate + L-Glutamic acid + L-Glutamate => Phosphate + Adenosine diphosphate + Hydrogen ion + gamma-Glutamyl-L-putrescine + ADP

Metabolites
Adenosine triphosphate; ADP; Ammonium; Ethylenediamine; gamma-Glutamyl-L-putrescine; Hydrogen ion; Inorganic phosphate; L-Glutamate; L-Glutamine; Phosphate; Putrescine

Gene Ontology
Function: acid-ammonia (or amide) ligase activity; ammonia ligase activity; catalytic activity; glutamate-ammonia ligase activity; ligase activity; ligase activity, forming carbon-nitrogen bonds
Process: cellular amino acid and derivative metabolic process; cellular amino acid metabolic process; cellular metabolic process; glutamine biosynthetic process; glutamine family amino acid metabolic process; glutamine metabolic process; metabolic process; nitrogen compound metabolic process

References
PMID 9097039, PMID 9278503, PMID 16738553, PMID 15590624